Regulon: LtbR regulon
Species: Bifidobacterium longum subsp. infantis ATCC 15697
Database: RegPrecise 3
Biological process: Leucine biosynthesis
Regulator family: IclR
Regulator locus tag: Blon_2326
Regulog: LtbR - Bifidobacteriaceae
Regulator type: Transcription factor
Regulation mode: repressor
Size: 3 genes in 2 operons
Method: comparative genomics reconstruction; positions are relative to the first gene's start codon

Regulated operons:
- leuC-leuD. Site: CATCTCACATAGTGAAATG at -276 (score 6.4). Genes: leuC (Blon_2325): 3-isopropylmalate dehydratase large subunit (EC 4.2.1.33); leuD (Blon_2324): 3-isopropylmalate dehydratase small subunit (EC 4.2.1.33).
- ltbR. Site: CATTTCACTATGTGAGATG at -36 (score 6.4). Genes: ltbR (Blon_2326): Leucine biosynthesis transcriptional regulator LtbR, IclR family.
